Possible Homo sapiens genes, matched automatically to the figure's text: TLR3, TRAF3, EGFR, JAK1, TYK2, TBK1, IRF7, IRF3, STAT2, STAT1, IRF9

Caption: TLR3 upregulates IFN-α/β expression and induces AVP synthesis activity by recognizing dsRNA. The TLR3-mediated signaling pathway includes the TRIF-dependent NF-κB and IRF3/7 pathways. TRIF interacts with TRAF3 to elicit a cascade of reactions to induce the production of IFNs-1
Paper: Research progress and strategies for vaccines and targeted drugs against highly virulent porcine epidemic diarrhea virus. Qiuxuan Wang, et al. Front Microbiol. 2025;16(NA). PMC12598045, F1
Pathway figure: TLR3 upregulates IFNA/B expression and induces AVP synthesis activity by recognizing dsRNA
